Organism: Bos taurus
Type: enzyme
EC: 3.-.-.-
General function: Amino acid transport and metabolism
Specific function: Hydrolyzes N(G),N(G)-dimethyl-L-arginine (ADMA) and N(G)-monomethyl-L-arginine (MMA) which act as inhibitors of NOS. Has therefore a role in the regulation of nitric oxide generation (By similarity).

Associated metabolites:
Dimethylamine; Citrulline

Protein: N(G),N(G)-dimethylarginine dimethylaminohydrolase 2 (gene DDAH2, UniProt Q3SX44, BMDBP00611)